The Bacteriocin AS-48 Cyclic Polypeptide (Bacteriocin AS-48) Family (TC 1.C.28)

Transporter Classification Database family. Class 1: Channels/Pores; subclass 1.C: Pore-Forming Toxins (Proteins and Peptides). Superfamily: AS-48 Circular Bacterial Bacteriocin (CBB) Superfamily.

Many organisms synthesize proteins (or peptides) which are degraded to relatively small hydrophobic or amphipathic, bioactive peptides. These peptides exhibit antibiotic, fungicidal, virucidal, hemolytic and/or tumoricidal activities by interacting with membranes and forming transmembrane channels that allow the free flow of electrolytes, metabolites and water across the phospholipid bilayers. Most of these peptides appear to function in biological warfare. There are many designations given to these bioactive peptides. They include the magainins, cecropins, melittins, defensins, bacteriocidins, etc. The proteins in each family within this functional superfamily are homologous, but they exhibit little or no significant sequence similarity with members of the other families. Thus, each family may have evolved independently. However, certain common structural features observed between members of distinct families suggest that at least some of these families share a common ancestry.

The generalized transport reaction catalyzed by channel-forming amphipathic peptides is:

small solutes, electrolytes and water (in) small solutes, electrolytes and water (out).

Bacteriocins are bacterially produced peptide antibiotics with the ability to kill a limited range of bacteria, usually but not always those that are closely related to the producer bacterium. Many of them exhibit structural features typical of members of the eukaryotic channel-forming amphipathic peptides. That is, they are usually synthesized as small precursor proteins or peptides which are processed with proteolytic elimination of their N-terminal leader sequences, and the resultant mature peptides form one, two or more putative amphipathic transmembrane α-helical spanners (TMSs). For those with two TMSs, a characteristic hinge region that separates the two putative transmembrane segments is usually observed. A similar structural arrangement occurs in the two-TMS Cecropin A proteins (TC #1.C.17).

Many bacteriocins are encoded in operons that also encode an immunity protein and an ABC transport system (TC #3.A.1) with a protease domain at the N-terminus. The ABC systems export the bacteriocins while the protease domains cleave the N-terminal leader sequence. A few bacteriocins are exported by the type II general secretory pathway rather than by ABC-type export systems. In some cases, expression of the bacteriocin-encoding operon is induced by a bacteriocin-like peptide which acts in conjunction with a two-component sensor kinase-response regulator to effect induction.

Many bacteriocins have been identified in addition to those tabulated in the TC system, but those listed are among the best characterized, with respect to evidence for channel formation in target bacterial membranes. Class III and IV bacteriocins (Klaenhammer, 1993) are large heat-labile proteins that function by mechanisms unrelated to those of the bacteriocins listed here.

Bacteriocin AS-48 is a 70 residue cyclic polypeptide derived from a 105 aa precursor encoded by the bacAgene on the pMB2 plasmid of Enterococcus faecalis. The protein consists of a globular arrangement of five α-helices. These helices enclose a compact hydrophobic core. This arrangement resembles that observed for NK lysin of the Amoebapore family (TC #1.C.35). The head-to-tail union lies in the middle of helix 5, and this union promotes stability of the 3-D structure. The cyclic polypeptide forms channels in membranes, accounting for its dissipation of the proton motive force and cell toxicity. Helix 4, which bears positive charges, has been suggested to participate directly in channel formation.